Text mining of the figure suggests these Homo sapiens genes: TFPI, TF, CA9
Text mining of the figure suggests these Mus musculus genes: Tfpi, H7, Hif1a, Pdia2

Caption: Potential contribution of protein disulfide isomerase (PDI) and various environmental factors in regulation of the TF-fVIIa complex on the surface of epithelial ovarian cancer (EOC) cells. Due to hypoxia, followed by acidification of tumor microenvironment (TME) by lactate production, the cell surface PDI is expected to be inhibited. In this case, TF shifts to its reduced inactive form (designated with the bold black arrow), although encrypted TF may still transmit signals []. Additionally, TF-fVIIa activity can be affected by various hypoxia-related cellular and environmental factors such as regulation of the PDIA2 gene, lipid metabolism, endoplasmic reticulum (ER) stress, proton exchanger molecules, phosphatidylserine, and metal ions. Dashed arrows and T-bars indicate the activation process and suppression process, respectively. LD: lipid droplet; TFPI: tissue factor pathway inhibitor-1; LCFAs: long chain fatty acids; HIF: hypoxia inducible factor. See text for numbers (1–17).
Paper: Potential Coagulation Factor-Driven Pro-Inflammatory Responses in Ovarian Cancer Tissues Associated with Insufficient O2 and Plasma Supply. Shiro Koizume, et al. Int J Mol Sci. 2017 Apr;18(4):809. PMC5412393, F4
Pathway figure: Potential contribution of protein disulfide isomerase (PDI) and various environmental factors in regulation of the TF-fVIIa complex on the surface of epithelial ovarian cancer (EOC) cells
